# DTNBP1
Type: protein
Organism: Homo sapiens
Identifier: Q96EV8
Protein name: Dysbindin

Targets:
DTNBP1 up-regulates the activity of ABI1 by binding. PMID 20531346
DTNBP1 up-regulates the activity of WASF2 by binding. PMID 20531346
DTNBP1 is a component of BLOC-1 (complex). PMID 22203680